Reaction catalysed:
- neopinone = codeinone
Rhea reactions: neopinone = codeinone (RHEA:75127); neomorphinone = morphinone (RHEA:75131)
Pathways recorded on its proteins:
- Alkaloid biosynthesis; morphine biosynthesis (1)

Swiss-Prot proteins (1 in 1 organisms):
- Papaver somniferum (Opium poppy): NISO (P0DYP9)

This is EC 5.3.3.24, neopinone isomerase.
Class: Isomerases (EC 5.-.-.-) > Intramolecular oxidoreductases (EC 5.3.-.-) > Transposing C=C bonds (EC 5.3.3.-)
Comments:
- The enzyme, characterized from the opium poppy (Papaver somniferum), participates in the biosynthesis of morphine.
- It also catalyzes the isomerization of neomorphinone and morphinone.
